diisopropyl-fluorophosphatase (EC 3.1.8.2): catalytic mechanism

Diisopropylfluorophosphatase is a calcium metalloenzyme that catalyses the hydrolysis of diisopropyl fluorophosphate and related acetylcholinesterase inhibitors. The potential for this enzyme to detoxify nerve agents used in chemical warfare such as DFP, sarin and tabun. Only this enzyme and one other are expressed in sufficiently high yields.
Reference protein: Diisopropyl-fluorophosphatase,  (Q7SIG4) of Loligo vulgaris (Common European squid)
Reaction: diisopropyl fluorophosphate (CHEBI:17941) + water (CHEBI:15377) => diisopropyl phosphate(1-) (CHEBI:57896) + fluoride (CHEBI:17051) + 2 hydron (CHEBI:15378)

Mechanism proposal 1 (rating 2 of 3): This mechanism involves the direct nucleophilic attack of Asp229 to the phosphate. The covalent intermediate formed is then hydrolyzed by a water molecule which is activated by Glu21.
Step 1. Asp229 performs a nucleophilic attack on the phosphate causing the F-P bond to be cleaved and an intermediate to be formed.
Step 2. Glu21 activates a water molecule for nucleophilic attack on Asp229. This causes the bond between Asp229 and the phosphate to be broken.
Chemical components: intermediate terminated, overall product formed, bimolecular nucleophilic substitution, overall reactant used, intermediate formation, proton transfer
References: Similar Active Sites and Mechanisms Do Not Lead to Cross-Promiscuity in Organophosphate Hydrolysis: Implications for Biotherapeutic Engineering. (PMID:29113434); Binding of a designed substrate analogue to diisopropyl fluorophosphatase: implications for the phosphotriesterase mechanism. (PMID:17002369)

Mechanism proposal 2 (rating 2 of 3): More recent proposals suggest the catalytic base involved in activating the nucleophilic water is Asp229 rather than the histidine for the one step mechanism. The activated water water then causes a single step substitution reaction similarly to the first proposal.
Step 1. Asp229 activates a water molecule for nucleophilic attack on the phosphate causing the F-P bond to be cleaved in a substitution reaction.
Chemical components: overall reactant used, proton transfer, overall product formed, bimolecular nucleophilic substitution
References: Similar Active Sites and Mechanisms Do Not Lead to Cross-Promiscuity in Organophosphate Hydrolysis: Implications for Biotherapeutic Engineering. (PMID:29113434); Binding of a designed substrate analogue to diisopropyl fluorophosphatase: implications for the phosphotriesterase mechanism. (PMID:17002369)

Mechanism proposal 3 (rating 1 of 3): The mechanism of diisopropylfluorophosphatase relies on an extensive hydrogen-bonding network of electrostatic interactions within the active site tunnel. The substrate binds the calcium ion which increases the partial positive charge on the phosphorous atom to facilitate nucleophilic attack by the hydrolytic water molecule. The water is itself activated by hydrophobic interactions, particularly from His 287 which can also activate the water molecule for nucleophilic attack by proton abstraction acting as a general base catalyst. His 287 is itself activated by Glu 37. Cleavage of the bond follows via a trigonal bipyramidal transition state, stabilised by calcium and the hydrophobic nature of the pocket and the hydrolysed substrate detaches with loss of the fluoride ion.
Step 1. His287 activates a water molecule for nucleophilic attack on the phosphate causing the F-P bond to be cleaved in a substitution reaction. His287 is itself activated by Glu37.
Chemical components: overall reactant used, proton transfer, overall product formed, bimolecular nucleophilic substitution
References: Mutational and Structural Studies of the Diisopropylfluorophosphatase fromLoligo vulgarisShed New Light on the Catalytic Mechanism of the Enzyme† (PMID:15966726); Crystal structure of diisopropylfluorophosphatase from Loligo vulgaris (PMID:11435114); Role of calcium ions in the structure and function of thedi-isopropylfluorophosphatase from Loligo vulgaris (PMID:11171055); Statistical analysis of crystallographic data obtained from squid ganglion DFPase at 0.85 Å resolution (PMID:14501113); Insights into the reaction mechanism of the diisopropyl fluorophosphatase from Loligo vulgaris by means of kinetic studies, chemical modification and site-directed mutagenesis (PMID:11295437)

Catalytic residues:
- Asp229 (Asp229 in PDB 1e1a chain A, CATH 2.120.10.30): covalently attached, electrofuge, electrophile, increase nucleophilicity, metal ligand, nucleophile, proton acceptor
- Glu21 (Glu21 in PDB 1e1a chain A, CATH 2.120.10.30): increase nucleophilicity, metal ligand, proton acceptor
- Asn120 (Asn120 in PDB 1e1a chain A, CATH 2.120.10.30): metal ligand
- Asn175 (Asn175 in PDB 1e1a chain A, CATH 2.120.10.30): metal ligand
- His287 (His287 in PDB 1e1a chain A, CATH 2.120.10.30): increase nucleophilicity, proton acceptor
- Glu37 (Glu37 in PDB 1e1a chain A, CATH 2.120.10.30): electrostatic stabiliser, increase basicity
